Regulon: NadQ regulon
Organism: Psychrobacter sp. PRwf-1
Source: RegPrecise 3
Regulator type: Transcription factor
Regulation mode: repressor
Size: 4 genes in 3 operons
Method: comparative genomics reconstruction; positions are relative to the first gene's start codon
Biological process: NAD biosynthesis
Regulator family: NadQ
Regulator locus tag: PsycPRwf_1963
Regulog: NadQ - Moraxellaceae

Regulated operons:
- nadA-nadB. Site: TTATACTCAAAATGAGCATAA at -105 (score 6.7). Genes: nadA (PsycPRwf_1964): Quinolinate synthetase (EC 4.1.99.-); nadB (PsycPRwf_1965): L-aspartate oxidase (EC 1.4.3.16).
- nadQ. Site: TTATGCTCATTTTGAGTATAA at -337 (score 6.7). Genes: nadQ (PsycPRwf_1963): Transcriptional regulator of NAD metabolism, COG4111 family.
- nadC. Site: TTATGCTCATAATGAGCATTA at -148 (score 6.3). Genes: nadC (PsycPRwf_1962): Quinolinate phosphoribosyltransferase [decarboxylating] (EC 2.4.2.19).
